Rho GTPase-activating protein 1
KEGG ortholog K18470
Symbol: ARHGAP1, CDC42GAP

Functional classification:
* KEGG Orthology (KO) > Brite Hierarchies > Protein families: genetic information processing > Membrane trafficking
* Membrane trafficking > Others > Rho GTPase associated proteins > Rho GTPase-activating proteins

Genes in model organisms:
* Homo sapiens (human): ARHGAP1
* Mus musculus (house mouse): Arhgap1
* Drosophila melanogaster (fruit fly): RhoGAP68F
* Caenorhabditis elegans (nematode): rga-1
* Rattus norvegicus (rat): Arhgap1
* Danio rerio (zebrafish): arhgap1

Cross-references:
* GO: 0005096

References:
* Qin W et al. BNIPL-2, a novel homologue of BNIP-2, interacts with Bcl-2 and Cdc42GAP in apoptosis. Biochem Biophys Res Commun 308:379-85 (2003) doi:10.1016/S0006-291X(03)01387-1
